Muc17 (MGI:MGI:1203527)
Organism: Mus musculus
Type: Gene Ontology causal activity model

Other statements:
- Muc17 (located in apical plasma membrane (part of jejunum; part of brush border epithelial cell)) [PMID 11352827]
- Muc17 (located in microvillus (part of enterocyte)) [PMID 23784542]